Bezafibrate
Homo sapiens, Comparative Toxicogenomics Database, MeSH D001629

Bezafibrate results in increased expression of mRNA:
- ABCA1, NR1H2, NR1H3, PPARG (PMID 19201410)
- ABCB11, ABCB4, ABCC2 (PMID 15258199)
- PPARA, PPARD, SOD1 (PMID 11172467)
- ABCG5, SREBF2 (PMID 14685799)
- ACSL1, CPT1A (PMID 19682441)
- CD36, FABP4 (PMID 12759900)
- CYP4A11, FAS (PMID 16712844)
- ACADVL (PMID 17999356)
- ACOX1 (PMID 21640707)
- ALDH3A2 (PMID 16837225)
- CPT2 (PMID 21816645)
- CYP1A1 (PMID 15521013)
- FABP1 (PMID 18368030)
- FGF21 (PMID 22338096)
- NPHS1 (PMID 16288986)
- PDK4 (PMID 19683050)
- SCD (PMID 11172741)
- SERPINE1 (PMID 10364093)

Bezafibrate results in increased expression of protein:
- PPARA, PPARD, SOD1 (PMID 11172467)
- ADIPOQ, PCSK9 (PMID 21411093)
- ABCA1 (PMID 19201410)
- ABCB4 (PMID 15588777)
- APOA1 (PMID 1323073)
- APOA2 (PMID 7893284)
- APOE (PMID 8017468)
- FGF21 (PMID 22338096)
- PDK4 (PMID 19683050)

Bezafibrate results in decreased expression of mRNA:
- ASCL2, FABP1, FABP3, PPARG (PMID 15708366)
- ABCB11 (PMID 15258199)
- APOA1 (PMID 7983038)
- CYBA (PMID 11172467)
- CYP19A1 (PMID 19539015)
- CYP7A1 (PMID 14685799)
- VCAN (PMID 11522680)

Bezafibrate results in decreased expression of protein:
- APOA1 (PMID 10751747)
- APOB (PMID 1323073)
- APOC3 (PMID 11164425)
- CRP (PMID 11893366)
- CYP2C8 (PMID 29960002)
- EDN1 (PMID 11330878)
- IGF1 (PMID 10716467)
- INS (PMID 2209320)
- SPP1 (PMID 17360982)

Bezafibrate results in increased activity of protein:
- ACADVL (PMID 17999356)
- ALDH3A2 (PMID 16837225)
- CPT2 (PMID 21816645)
- HMGCR (PMID 2044640)
- LIPC (PMID 3084275)
- LPL (PMID 11164425)
- PPARA (PMID 12401884)
- SERPINE1 (PMID 9678787)

Bezafibrate binds to protein:
- PPARD, RXRA, RXRB, RXRG (PMID 23843199)
- PPARA, PPARD, PPARG (PMID 11779144)

Bezafibrate results in decreased activity of protein:
- CETP, PLTP (PMID 12754275)
- ALPL (PMID 8102192)
- CD40LG (PMID 18923439)
- CYP19A1 (PMID 19539015)
- CYP7A1 (PMID 2044640)

Bezafibrate affects the localization of protein:
- ABCB11, ABCB4, ABCC2 (PMID 15258199)

Bezafibrate results in decreased secretion of protein:
- APOB (PMID 21640707)
- CGB3 (PMID 15708366)

Bezafibrate results in increased secretion of protein:
- CGB3 (PMID 15708366)
- SERPINE1 (PMID 10364093)

Bezafibrate affects the expression of protein:
- CYP2J2, EPHX2 (PMID 29960002)

Bezafibrate affects the expression of protein modified form:
- FASLG (PMID 15063428)

Bezafibrate results in decreased expression of:
- LEP (PMID 10726910)

Bezafibrate results in increased stability of mRNA:
- NPHS1 (PMID 16288986)

Bezafibrate results in increased expression of:
- PPARA (PMID 20040336)

Bezafibrate results in increased activity of protein mutant form:
- SCO2 (PMID 22515166)

Bezafibrate results in decreased susceptibility to protein:
- TNF (PMID 12586603)

Bezafibrate results in increased susceptibility to protein:
- TNF (PMID 21734263)

Interactions in context:
- [Bezafibrate binds to and results in increased activity of PPARA protein] promotes the reaction [[25-hydroxycholesterol binds to and results in increased activity of NR1H3 protein] which results in increased expression of ABCA1 mRNA] (PMID 12595494)
- [Bezafibrate binds to and results in increased activity of PPARA protein] which results in increased expression of ABCA1 mRNA (PMID 12595494)
- [Bezafibrate co-treated with Chenodeoxycholic Acid] results in increased expression of ABCB4 mRNA (PMID 15588777)
- PPARA protein affects the reaction [Bezafibrate affects the localization of ABCB4 protein] (PMID 15258199)
- ABCC4 protein results in increased transport of Bezafibrate (PMID 17939016)
- ACADVL protein affects the susceptibility to Bezafibrate (PMID 20060901)
- ACADVL protein mutant form affects the susceptibility to Bezafibrate (PMID 17999356)
- Bezafibrate inhibits the reaction [ACADVL protein mutant form results in decreased oxidation of Fatty Acids] (PMID 20060901)
- ALDH3A2 protein affects the susceptibility to Bezafibrate (PMID 16837225)
- [Bezafibrate binds to and results in increased activity of PPARA protein] promotes the reaction [APOA1 protein results in increased transport of Cholesterol] (PMID 12595494)
- Bezafibrate promotes the reaction [APOA1 protein results in increased secretion of Lipids] (PMID 19201410)
- Bezafibrate inhibits the reaction [Oleic Acid results in increased expression of APOB protein] (PMID 12048068)
- [Bezafibrate co-treated with Enalapril co-treated with Dipyridamole co-treated with Atorvastatin co-treated with Valsartan] results in decreased expression of APOE protein (PMID 19603250)
- Bezafibrate inhibits the reaction [Oxygen deficiency results in increased expression of CA9 mRNA] (PMID 34520103)
- Bezafibrate inhibits the reaction [[osteum co-treated with Palmitic Acid co-treated with Glucose co-treated with INS protein co-treated with TNF protein co-treated with IL1B protein co-treated with TNF protein] results in increased secretion of CCL2 protein] (PMID 32613381)
- Bezafibrate inhibits the reaction [Palmitic Acid results in increased expression of CCL3 mRNA] (PMID 21745629)
- Bezafibrate inhibits the reaction [Chenodeoxycholic Acid results in increased expression of CCL5 mRNA] (PMID 12126966)
- Bezafibrate inhibits the reaction [Chenodeoxycholic Acid results in increased expression of CCL5 protein] (PMID 12126966)
- Bezafibrate inhibits the reaction [TNF protein results in increased expression of CCL5 mRNA] (PMID 12586603)
- Bezafibrate inhibits the reaction [TNF protein results in increased expression of CCL5 protein] (PMID 12586603)
- Bezafibrate inhibits the reaction [TGFB1 protein results in increased expression of CCN2 protein] (PMID 19429239)
- [Bezafibrate co-treated with Medroxyprogesterone Acetate] results in decreased activity of CD40LG protein (PMID 18923439)
- [Bezafibrate results in decreased activity of CETP protein] affects the reaction [Bezafibrate results in increased abundance of Cholesterol, HDL] (PMID 12754275)
- Bezafibrate affects the reaction [[osteum co-treated with Palmitic Acid co-treated with Glucose co-treated with INS protein co-treated with TNF protein co-treated with IL1B protein co-treated with TNF protein] affects the expression of CPT1A mRNA] (PMID 32613381)
- Bezafibrate promotes the reaction [Oleic Acid results in increased expression of CPT1A mRNA] (PMID 24534255)
- [Bezafibrate results in increased activity of CPT2 protein] which results in increased abundance of Adenosine Triphosphate (PMID 21816645)
- Carnitine promotes the reaction [[Bezafibrate results in increased activity of CPT2 protein] which results in increased abundance of Adenosine Triphosphate] (PMID 21816645)
- [Oleic Acid co-treated with Bezafibrate] results in increased expression of CPT2 mRNA (PMID 24534255)
- Bezafibrate affects the reaction [PPARA protein binds to CREBBP protein] (PMID 19263263)
- Bezafibrate inhibits the reaction [[osteum co-treated with Palmitic Acid co-treated with Glucose co-treated with INS protein co-treated with TNF protein co-treated with IL1B protein co-treated with TNF protein] results in increased secretion of CXCL5 protein] (PMID 32613381)
- Bezafibrate inhibits the reaction [Palmitic Acid results in increased expression of CXCL8 mRNA] (PMID 21745629)
- Bezafibrate inhibits the reaction [Tetradecanoylphorbol Acetate results in increased expression of CYBA mRNA] (PMID 11172467)
- Bezafibrate inhibits the reaction [Calcitriol results in increased expression of CYP24A1 mRNA] (PMID 19667161)
- Acetylcysteine promotes the reaction [Bezafibrate results in increased expression of CYP4A11 mRNA] (PMID 19647067)
- Tretinoin inhibits the reaction [Bezafibrate results in increased expression of CYP4A11 mRNA] (PMID 16712844)
- [Oleic Acid co-treated with Bezafibrate] results in increased expression of ELOVL6 mRNA (PMID 24534255)
- Bezafibrate affects the localization of and results in increased expression of FABP1 protein (PMID 18368030)
- Bezafibrate inhibits the reaction [Cisplatin results in decreased expression of FABP1 protein] (PMID 18368030)
- [Cisplatin co-treated with Bezafibrate] results in increased expression of FABP1 mRNA (PMID 18368030)
- Bezafibrate inhibits the reaction [Fatty Acids, Nonesterified results in increased expression of FASN mRNA] (PMID 28554169)
- [Oleic Acid co-treated with Bezafibrate] results in increased expression of FASN mRNA (PMID 24534255)
- Butyrates promotes the reaction [Bezafibrate results in increased expression of FGF21 protein] (PMID 22338096)
- Bezafibrate inhibits the reaction [Tetradecanoylphorbol Acetate promotes the reaction [[FOS protein binds to JUN protein modified form] which binds to SPP1 promoter]] (PMID 17360982)
- Bezafibrate inhibits the reaction [Tetradecanoylphorbol Acetate results in increased expression of FOS mRNA] (PMID 17360982)
- Bezafibrate inhibits the reaction [Tetradecanoylphorbol Acetate results in increased expression of FOS protein] (PMID 17360982)
- [2-chloro-5-nitrobenzanilide binds to and results in decreased activity of PPARG protein] inhibits the reaction [Bezafibrate promotes the reaction [TNF protein inhibits the reaction [FSHB protein results in increased secretion of Estradiol]]] (PMID 21734263)
- Bezafibrate promotes the reaction [TNF protein inhibits the reaction [FSHB protein results in increased secretion of Estradiol]] (PMID 21734263)
- Bezafibrate promotes the reaction [TNF protein results in decreased susceptibility to FSHB protein] (PMID 21734263)
- Bezafibrate inhibits the reaction [Fatty Acids, Nonesterified results in increased expression of HMGCR mRNA] (PMID 28554169)
- [Vitamin E co-treated with Bezafibrate] results in decreased expression of ICAM1 protein modified form (PMID 14602771)
- Bezafibrate affects the reaction [[osteum co-treated with Palmitic Acid co-treated with Glucose co-treated with INS protein co-treated with TNF protein co-treated with IL1B protein co-treated with TNF protein] affects the expression of SCD mRNA] (PMID 32613381)
- Bezafibrate promotes the reaction [IL1B protein results in increased expression of NPHS1 mRNA] (PMID 16288986)
- Bezafibrate affects the susceptibility to [Lipopolysaccharides results in increased secretion of IL6 protein] (PMID 11893366)
- Bezafibrate inhibits the reaction [IL6 protein results in increased expression of SPP1 mRNA] (PMID 17360982)
- [Bezafibrate binds to and results in increased activity of PPARA protein] which results in decreased expression of INS protein (PMID 20404010)
- Bezafibrate inhibits the reaction [[Oleic Acid co-treated with INS protein] results in increased expression of SERPINE1 mRNA] (PMID 11292061)
- Bezafibrate inhibits the reaction [[Oleic Acid co-treated with INS protein] results in increased expression of SERPINE1 protein] (PMID 11292061)
- Bezafibrate inhibits the reaction [Tetradecanoylphorbol Acetate results in increased expression of JUN mRNA] (PMID 17360982)
- Bezafibrate inhibits the reaction [Tetradecanoylphorbol Acetate results in increased expression of JUN protein] (PMID 17360982)
- Bezafibrate inhibits the reaction [Tetradecanoylphorbol Acetate results in increased expression of NCF1 protein] (PMID 11172467)
- Bezafibrate promotes the reaction [PPARA protein binds to NCOA1 protein] (PMID 19263263)
- Bezafibrate promotes the reaction [PPARA protein binds to NCOA2 protein] (PMID 19263263)
- Mifepristone inhibits the reaction [Bezafibrate results in increased expression of NPHS1 mRNA] (PMID 16288986)
- [Bezafibrate binds to and results in increased activity of PPARA protein] promotes the reaction [[25-hydroxycholesterol binds to and results in increased activity of NR1H3 protein] which results in increased transport of Cholesterol] (PMID 12595494)
- [Bezafibrate binds to and results in increased activity of PPARA protein] which results in increased expression of NR1H3 mRNA (PMID 12595494)
- NR1H3 protein affects the reaction [Bezafibrate results in increased expression of PPARA mRNA] (PMID 19201410)
- NR1H3 protein affects the susceptibility to Bezafibrate (PMID 19201410)
- [Oleic Acid co-treated with Bezafibrate] results in increased expression of NR1H4 mRNA (PMID 24534255)
- Bezafibrate binds to and results in increased activity of NR1I2 protein (PMID 20024649)
- MK-886 inhibits the reaction [Bezafibrate results in increased expression of PDK4 mRNA] (PMID 19683050)
- MK-886 inhibits the reaction [Bezafibrate results in increased expression of PDK4 protein] (PMID 19683050)
- Bezafibrate promotes the reaction [Oleic Acid results in increased expression of PLIN2 mRNA] (PMID 24534255)
- Bezafibrate promotes the reaction [Oleic Acid results in increased expression of PLIN4 mRNA] (PMID 24534255)
- [Bezafibrate results in decreased activity of PLTP protein] affects the reaction [Bezafibrate results in decreased abundance of Fatty Acids, Nonesterified] (PMID 12754275)
- Bezafibrate binds to and results in increased activity of PPARA protein (PMID 15491415)
- [Bezafibrate binds to and results in increased activity of PPARA protein] which results in decreased abundance of Glucose (PMID 20404010)
- [Bezafibrate binds to and results in increased activity of PPARA protein] which results in decreased abundance of Triglycerides (PMID 20404010)
- [Bezafibrate binds to and results in increased activity of PPARA protein] which results in increased abundance of 3-Hydroxybutyric Acid (PMID 20404010)
- [Bezafibrate binds to and results in increased activity of PPARA protein] which results in increased abundance of Ketones (PMID 20404010)
- [Bezafibrate binds to and results in increased activity of PPARA protein] which results in increased oxidation of Linoleic Acid (PMID 20404010)
- Bezafibrate results in increased activity of [PPARA protein binds to RXRA protein] (PMID 11779144)
- Calcitriol promotes the reaction [Bezafibrate results in increased expression of PPARA mRNA] (PMID 19667161)
- cerivastatin promotes the reaction [Bezafibrate results in increased activity of [PPARA protein binds to RXRA protein]] (PMID 11779144)
- Cholesterol inhibits the reaction [cerivastatin promotes the reaction [Bezafibrate results in increased activity of [PPARA protein binds to RXRA protein]]] (PMID 11779144)
- Diethylhexyl Phthalate inhibits the reaction [Bezafibrate results in increased activity of PPARA protein] (PMID 39341470)
- Farnesol inhibits the reaction [cerivastatin promotes the reaction [Bezafibrate results in increased activity of [PPARA protein binds to RXRA protein]]] (PMID 11779144)
- Fluvastatin promotes the reaction [Bezafibrate results in increased activity of [PPARA protein binds to RXRA protein]] (PMID 11779144)
- geranylgeraniol inhibits the reaction [cerivastatin promotes the reaction [Bezafibrate results in increased activity of [PPARA protein binds to RXRA protein]]] (PMID 11779144)
- Mevalonic Acid inhibits the reaction [cerivastatin promotes the reaction [Bezafibrate results in increased activity of [PPARA protein binds to RXRA protein]]] (PMID 11779144)
- MK-886 inhibits the reaction [Bezafibrate results in increased expression of PPARA mRNA] (PMID 19683050)
- pitavastatin promotes the reaction [Bezafibrate results in increased activity of [PPARA protein binds to RXRA protein]] (PMID 11779144)
- PPARA protein affects the reaction [Bezafibrate inhibits the reaction [Tetradecanoylphorbol Acetate results in increased expression of SPP1 mRNA]] (PMID 17360982)
- SREBF1 protein inhibits the reaction [cerivastatin promotes the reaction [Bezafibrate results in increased activity of [PPARA protein binds to RXRA protein]]] (PMID 11779144)
- Bezafibrate results in increased activity of [PPARD protein binds to RXRA protein] (PMID 11779144)
- Calcitriol promotes the reaction [Bezafibrate results in increased expression of PPARD mRNA] (PMID 19667161)
- Bezafibrate results in increased activity of [PPARG protein alternative form binds to RXRA protein] (PMID 11779144)
- PPARG protein affects the reaction [Bezafibrate results in increased susceptibility to TNF protein] (PMID 21734263)
- [Oleic Acid co-treated with Bezafibrate] results in increased expression of SCD1 mRNA (PMID 24534255)
- cupric chloride promotes the reaction [Bezafibrate results in increased activity of SCO2 protein mutant form] (PMID 22515166)
- [Vitamin E co-treated with Bezafibrate] results in decreased expression of SELE protein modified form (PMID 14602771)
- Bezafibrate inhibits the reaction [Oleic Acid results in increased expression of SLC2A2 mRNA] (PMID 12048068)
- Bezafibrate inhibits the reaction [SLCO1B1 protein results in increased uptake of estradiol-17 beta-glucuronide] (PMID 16316932)
- Bezafibrate inhibits the reaction [Tetradecanoylphorbol Acetate results in increased expression of SPP1 mRNA] (PMID 17360982)
- Bezafibrate inhibits the reaction [Tetradecanoylphorbol Acetate results in increased expression of SPP1 protein] (PMID 17360982)
- Bezafibrate inhibits the reaction [TNF protein results in increased expression of SPP1 mRNA] (PMID 17360982)
- Bezafibrate inhibits the reaction [Fatty Acids, Nonesterified results in increased expression of SREBF1 mRNA] (PMID 28554169)
- Bezafibrate promotes the reaction [Oleic Acid results in decreased expression of THRSP mRNA] (PMID 24534255)
- Bezafibrate affects the susceptibility to [Lipopolysaccharides results in increased secretion of TNF protein] (PMID 11893366)
- UGT1A9 results in increased susceptibility to Bezafibrate (PMID 17880178)
- UGT2B7 results in increased susceptibility to Bezafibrate (PMID 17880178)
- [Vitamin E co-treated with Bezafibrate] results in decreased expression of VCAM1 protein modified form (PMID 14602771)
- [Calcitriol co-treated with Bezafibrate] results in increased expression of VDR mRNA (PMID 19667161)

Effects on cell and tissue processes:
- [[Bezafibrate co-treated with Medroxyprogesterone Acetate] results in increased abundance of Superoxides] which results in increased apoptotic process, in Lymphocytes, Tumor Cells, Cultured (PMID 20634492)
- [Bezafibrate co-treated with Medroxyprogesterone Acetate] results in increased apoptotic process, in Lymphocytes, Tumor Cells, Cultured (PMID 20634492)
- CD40LG protein inhibits the reaction [[Bezafibrate co-treated with Medroxyprogesterone Acetate] results in increased apoptotic process], in Lymphocytes, Tumor Cells, Cultured (PMID 20634492)
- lycorine inhibits the reaction [CD40LG protein inhibits the reaction [[Medroxyprogesterone Acetate co-treated with Bezafibrate] results in increased apoptotic process]], in Lymphocytes, Tumor Cells, Cultured (PMID 20634492)
- Bezafibrate results in decreased cell population proliferation, in Hepatic Stellate Cells, Cell Line, Transformed (PMID 40024562)
- Bezafibrate inhibits the reaction [[Fatty Acids, Nonesterified affects cellular triglyceride homeostasis] which results in increased abundance of Triglycerides], in Hep G2 Cells (PMID 28554169)
- Bezafibrate inhibits the reaction [[Fatty Acids, Nonesterified affects cholesterol homeostasis] which results in increased abundance of Cholesterol], in Hep G2 Cells (PMID 28554169)
- [Oleic Acid co-treated with Bezafibrate] results in increased fatty acid oxidation, in Liver, Cell Line, Tumor (PMID 24534255)
- Bezafibrate results in decreased regulation of blood pressure, in Cardiovascular System (PMID 11330878)
- Bezafibrate affects regulation of cellular metabolic process, in Hep G2 Cells (PMID 28965233)
- Bezafibrate results in decreased regulation of heart rate, in Cardiovascular System (PMID 11330878)
